One subsystem of Dikicioglu2018 - Genome-scale metabolic model of Saccharomyces cerevisiae including comprehensive iron metabolism network (BioModels MODEL1709260000), a genome-scale metabolic model of Saccharomyces cerevisiae S288C: 8 reactions and 3 genes.
The model assigns no subsystems; reactions are grouped by the KEGG pathway of their KEGG reaction, so a group may be only a fragment of its pathway.

reaction | equation | compartment | EC | gene rule | PMID
hydroxymethylglutaryl CoA synthase | acetoacetyl-CoA + acetyl-CoA + H2O => 3-hydroxy-3-methylglutaryl-CoA + CoA + H+ | cytoplasm | - | ERG13 [YML126C] | -
hydroxymethylglutaryl CoA synthase | acetoacetyl-CoA + acetyl-CoA + H2O => 3-hydroxy-3-methylglutaryl-CoA + CoA + H+ | mitochondrion | - | ERG13 [YML126C] | -
isoleucine transaminase | 2-oxoglutarate + L-isoleucine <=> (S)-3-methyl-2-oxopentanoate + L-glutamate | cytoplasm | - | BAT2 [YJR148W] | 8798704
leucine transaminase | 2-oxoglutarate + L-leucine <=> 4-methyl-2-oxopentanoate + L-glutamate | cytoplasm | - | BAT2 [YJR148W] | 9748245
valine transaminase | 2-oxoglutarate + L-valine <=> 3-methyl-2-oxobutanoate + L-glutamate | cytoplasm | - | BAT2 [YJR148W] | 9748245
isoleucine transaminase | 2-oxoglutarate + L-isoleucine <=> (S)-3-methyl-2-oxopentanoate + L-glutamate | mitochondrion | - | BAT1 [YHR208W] | 8798704
leucine transaminase | 2-oxoglutarate + L-leucine <=> 4-methyl-2-oxopentanoate + L-glutamate | mitochondrion | - | BAT1 [YHR208W] | 8798704
valine transaminase, mitochondiral | 2-oxoglutarate + L-valine <=> 3-methyl-2-oxobutanoate + L-glutamate | mitochondrion | - | BAT1 [YHR208W] | 9748245

Genes: ERG13, BAT2, BAT1

Subsystem: Valine, leucine and isoleucine degradation